DOCK5 (dedicator of cytokinesis 5)
Signalling relations curated in SPIKE. Organism: Homo sapiens.

Member of: RhoGEFs (family)